LATS2: innate immunity interactions
Curated in InnateDB. Organism: Homo sapiens.

LATS2 interacts with ELAVL1 (physical association; LATS2 rna). anti bait coimmunoprecipitation, epithelial cell, cervical cancer cell line, PMID 19322201